Organism: Mycobacterium leprae (strain Br4923)

Sub-pathway: glycine from L-serine
Step 1 of 1: Serine hydroxymethyltransferase, gene glyA (MLBr01953), UniProt B8ZSH2, EC 2.1.2.1
  (6R)-5,10-methylene-5,6,7,8-tetrahydrofolate + glycine + H2O = (6S)-5,6,7,8-tetrahydrofolate + L-serine [RHEA:15481]
  Cofactors: pyridoxal 5'-phosphate
  Location: Cytoplasm
  Evidence for the pathway: by sequence model

Pathway: glycine biosynthesis (amino-acid biosynthesis) in Mycobacterium leprae (strain Br4923).
